KRE33 (SGD:S000005076)
GO-CAM causal activity model. Organism: Saccharomyces cerevisiae S288C.

Annotated activities:
- KRE33 has 18S rRNA cytidine N-acetyltransferase activity [direct assay: PMID 25086048]
- KRE33 acts in ribosomal small subunit biogenesis [mutant phenotype: PMID 12150911]
- KRE33 acts in mRNA modification [mutant phenotype: PMID 31243956]
- KRE33 has snoRNA binding [direct assay: PMID 28542199]
- KRE33 has tRNA binding [direct assay: PMID 28542199]
Other statements:
- KRE33 (located in nucleolus) [high throughput direct assay: PMID 14562095]
- KRE33 (part of 90S preribosome) [high throughput direct assay: PMID 12150911]